SynGO synapse annotation of Prr7
Organism: Rattus norvegicus
Type: Gene Ontology causal activity model
Rationale: Experiments in primary hippocampal cultures show that immunolabeling of endogenous Prr7 is enhanced in the nucleus after glutamate treatment while its synaptic localization is decreased. FRAP experiments confirmed the redistribution of the protein to the nucleus after glutamate application by using overexpression of Prr7-GFP. Use of photoconvertible Prr7-mEos3 further confirmed this.. Experimental description: Experiments were performed in rat primary hippocampal cultures. "Antibodies used were as follows: PRR7 (1:2,000, Rb polyclonal; for imaging) a gift from Yoshinori Fujiyoshi (Nagoya University) and PRR7 (1:1,000, mouse monoclonal; Thermo Scientific) both were previously described (Murata et al, 2005; Hrdinka et al, 2011)". From Hrdinka et al., 2011: "Hybridomas producing monoclonal antibodies (mAbs, TRAP-3/01-13) to human PRR7 were prepared by standard hybridoma techniques using mice immunized with the recombinant protein corresponding to aa 147-274." "Plasmids encoding human PRR7, PRR7-GFP, and PRR7(1-44)-GFP were generated previously (Hrdinka et al, 2011)."
Gene products: Prr7

Annotated activities:
1. activity of Prr7 [cell-based assay, confocal microscopy, fluorescence recovery after photobleaching, immunodetection assay, over expression analysis: PMID 27458189]
   part of: postsynapse to nucleus signaling pathway (occurs in glutamatergic synapse (part of hippocampal formation)) [PMID 27458189]